Hair Preparations
organism not stated, Comparative Toxicogenomics Database, MeSH D006203

Interactions in context:
- capsazepine inhibits the reaction [Hair Preparations promotes the reaction [TRPV1 protein results in increased uptake of Calcium]] (PMID 17575321)
- Hair Preparations promotes the reaction [TRPV1 protein results in increased uptake of Calcium] (PMID 17575321)
